sn-Glycero-3-phosphoethanolamine
KEGG compound C01233
Also called: Glycerophosphoethanolamine

Properties
  Formula: C5H14NO6P
  Exact mass: 215.0559
  Mol weight: 215.14

Reactions
  sn-Glycero-3-phosphoethanolamine + H2O <=> Ethanolamine + sn-Glycerol 3-phosphate (R01470, EC 3.1.4.2, 3.1.4.46)
  1-(1-Alkenyl)-sn-glycero-3-phosphoethanolamine + H2O <=> Aldehyde + sn-Glycero-3-phosphoethanolamine (R03415, EC 3.3.2.2)
  1-Acyl-sn-glycero-3-phosphoethanolamine + H2O <=> Fatty acid + sn-Glycero-3-phosphoethanolamine (R03416, EC 3.1.1.5)
  2-Acyl-sn-glycero-3-phosphoethanolamine + H2O <=> Fatty acid + sn-Glycero-3-phosphoethanolamine (R03417, EC 3.1.1.5)

Pathways
  Glycerophospholipid metabolism (map00564)
  Ether lipid metabolism (map00565)
  Metabolic pathways (map01100)

Cross-references
  PubChem: 4454
  ChEBI: 16929
  PDB-CCD: GPE[PDBj]
  J-GLOBAL: J247.900A
